# V(D)J recombination-activating protein 1
KEGG ortholog K10628
Symbol: RAG1
EC: 2.3.2.27

Pathways
* FoxO signaling pathway (map04068)
* Primary immunodeficiency (map05340)

Diseases
* T-B-Severe combined immunodeficiency (H00092)
* Combined immunodeficiency (H00093)
* T+B+Severe combined immunodeficiencies (SCIDs) (H01244)
* Omenn syndrome (H02554)

Functional classification
* KEGG Orthology (KO) > Brite Hierarchies > Protein families: genetic information processing > Ubiquitin system
* Enzymes > 2. Transferases > 2.3  Acyltransferases > 2.3.2  Aminoacyltransferases > 2.3.2.27  RING-type E3 ubiquitin transferase
* Ubiquitin system > Ubiquitin ligases (E3) > Single Ring-finger type E3 > Other single Ring-finger type E3

Genes in model organisms
* Homo sapiens (human): RAG1
* Mus musculus (house mouse): Rag1
* Rattus norvegicus (rat): Rag1
* Danio rerio (zebrafish): rag1

References
* Grazini U et al. The RING domain of RAG1 ubiquitylates histone H3: a novel activity in chromatin-mediated regulation of V(D)J joining. Mol Cell 37:282-93 (2010) doi:10.1016/j.molcel.2009.12.035
